RBPMS: pathway-derived functional interactions
Reactome functional interaction network. Organism: Homo sapiens.

- RBPMS is acted on by [expression control] EP300.